COL7A1 (collagen, type VII, alpha 1)
Signalling relations curated in SPIKE. Organism: Homo sapiens.

- Interacts with: SHKBP1 (IP) [PMID 16169070]; HSPA8 (IP) [PMID 16169070]; ZC3H7A (IP) [PMID 16169070]; FBXL2 (IP) [PMID 16169070]